Ortholog: PadR family transcriptional regulator, multidrug transcriptional repressor LadR
KEGG ortholog K26741
Symbol: ladR

Functional classification
- KEGG Orthology (KO) > Brite Hierarchies > Protein families: genetic information processing > Transcription factors
- Transcription factors > Prokaryotic type > Helix-turn-helix > PadR family

Cross-references
- COG: COG1695

References
- Huillet E et al. LadR, a new PadR-related transcriptional regulator from Listeria monocytogenes, negatively regulates the expression of the multidrug efflux pump MdrL. FEMS Microbiol Lett 254:87-94 (2006) PMID:16451184
